Organism: Homo sapiens

Regulation collected from pathway and interaction resources:
MYC (Myc proto-oncogene protein) activates [this gene product] [SPIKE; PMID 17093053]
AR (Androgen receptor) regulates transcription of [this gene product] [HTRIdb; PMID 20610535]
Binding partners, no direction known: HSCB [HINT, IntAct; PMID 24606901, 28380382]; SUCLG1 [HINT, HPRD, IntAct, SPIKE; PMID 15234968, 32627745, 33961781, 10873456]

Intercellular roles and location: intracellular

Target: SUCLG2
Identifier: Q96I99
Protein name: Succinate--CoA ligase [GDP-forming] subunit beta, mitochondrial